Chorismate biosynthesis in Wigglesworthia glossinidia brevipalpis

Class: Metabolic intermediate biosynthesis

Sub-pathway: chorismate from D-erythrose 4-phosphate and phosphoenolpyruvate
Step 5 of 7: Shikimate kinase, gene aroK (WIGBR5780), UniProt Q8D1X8, EC 2.7.1.71
  shikimate + ATP = 3-phosphoshikimate + ADP + H(+) [RHEA:13121]
  Cofactors: Mg(2+)
  Location: Cytoplasm
  Function: Catalyzes the specific phosphorylation of the 3-hydroxyl group of shikimic acid using ATP as a cosubstrate.
